Organism: Arabidopsis thaliana
Source: PlantGSEA

Genes (88):
ADG1 AMY1 APL1 APL2 APL3 APS2 AT1G06030 AT1G11590 AT1G62660 AT1G66430 AT2G31390 AT2G45220 AT3G07850 AT3G15720 AT3G43270 AT3G45940 AT3G47000 AT3G47050 AT3G59480 AT3G59850 AT4G10260 AT5G04970 AT5G11720 AT5G14650 AT5G17200
AT5G19730 AT5G42740 AT5G49180 AT5G51830 ATBETAFRUCT4 ATBFRUCT1 ATSPS4F BGL2 BGLU12 BGLU13 BGLU15 BGLU17 BGLU40 BGLU44 BXL2 CSLD5 CT-BMY cwINV4 DPE1 DPE2 GAE1 GAE2 GAE3 GAE4 GAE5
GAE6 GH9A4 GH9B17 GH9B18 HKL3 HXK1 HXK2 HXK3 PGA4 PGI1 PGM PGM2 PGM3 PHS1 PHS2 PME2 RSW3 SBE2.1 SBE2.2 SPS1F SPS3F SS1 SS2 SUS1 SUS2
SUS4 TPS1 TPS2 TPS3 TPS4 TPS7 TRE1 UDG4 UGD1 UGD2 UGD3 UGP2 VGDH1

Starch and sucrose metabolism

Set: KEGG_STARCH_AND_SUCROSE_METABOLISM
NA
Authors: Liming Lai and Xijin Ge
Collection: KEGG
